Organism: Homo sapiens
Source: TRRUST v2
Content: regulatory links found by sentence-based text mining and checked by hand

Activated targets (1):
- SFTPD (surfactant protein D): PMID 11912209

Targets, direction not stated (1):
- HBB (hemoglobin subunit beta): PMID 15833715

Transcription factor: CEBPG (CCAAT enhancer binding protein gamma)
